Ripply1 (MGI:MGI:3614797)
GO-CAM causal activity model. Organism: Mus musculus.

Annotated activities:
- Ripply1 acts causally upstream of or within regulation of gene expression (input Mesp2) [PMID 20346937]
- Ripply1 has no recorded molecular function [GO_REF:0000015]
- Ripply1 acts causally upstream of or within bone morphogenesis [PMID 20346937]
- Ripply1 acts causally upstream of or within Notch signaling pathway [PMID 20346937]
- Ripply1 acts causally upstream of or within somite rostral/caudal axis specification [PMID 20346937]